MNXR183088: reaction in the MetaNetX namespace

Reaction: GDP (MNXM1103285) + alpha-Fuc-(1->4)-[beta-Gal-(1->3)]-beta-GlcNAc-(1->3)-beta-Gal-(1->4)-beta-Glc-(1->1')-Cer (MNXM41297) = a beta-D-Gal-(1->3)-beta-D-GlcNAc-(1->3)-beta-D-Gal-(1->4)-beta-D-Glc-(1<->1')-Cer(d18:1(4E)) (MNXM1103929) + GDP-L-fucose (MNXM1106004)
Not balanced or not checked.
Compounds:
- GDP (MNXM1103285; chebi:58189), C10H12N5O11P2, charge -3, SMILES NC1=NC2=C(N=CN2[C@@H]2O[C@H](COP(=O)([O-])OP(=O)([O-])[O-])[C@@H](O)[C@H]2O)C(=O)N1
- alpha-Fuc-(1->4)-[beta-Gal-(1->3)]-beta-GlcNAc-(1->3)-beta-Gal-(1->4)-beta-Glc-(1->1')-Cer (MNXM41297; chebi:28246)
- a beta-D-Gal-(1->3)-beta-D-GlcNAc-(1->3)-beta-D-Gal-(1->4)-beta-D-Glc-(1<->1')-Cer(d18:1(4E)) (MNXM1103929; chebi:17292), C45H79N2O23*, charge 0, SMILES [*]C(=O)N[C@@H](CO[C@@H]1O[C@H](CO)[C@@H](O[C@@H]2O[C@H](CO)[C@H](O)[C@H](O[C@@H]3O[C@H](CO)[C@@H](O)[C@H](O[C@@H]4O[C@H](CO)[C@H](O)[C@H](O)[C@H]4O)[C@H]3NC(C)=O)[C@H]2O)[C@H](O)[C@H]1O)[C@H](O)/C=C/CCCCCCCCCCCCC
- GDP-L-fucose (MNXM1106004; seedM:cpd00272), C16H23N5O15P2, charge -2, SMILES C[C@@H]1O[C@@H](OP(=O)([O-])OP(=O)([O-])OC[C@H]2O[C@@H](N3C=NC4=C3N=C(N)NC4=O)[C@H](O)[C@@H]2O)[C@@H](O)[C@H](O)[C@@H]1O

The same reaction in each source database:
- ModelSEED rxn39624: GDP-L-fucose + Lc4Cer = GDP + Fuc-Lc4Cer
